falcarindiol
Bos taurus, Comparative Toxicogenomics Database, MeSH C034379

Falcarindiol results in decreased activity of protein:
- ABAT (PMID 16261512)
